Possible Homo sapiens genes, matched automatically to the figure's text: MFHAS1, TLR2, IL1B

Caption: Mechanistic model of MFHAS1 ubiquitylation-mediated regulation of the MAPK pathway during macrophage polarization. Ubiquitylation of MFHAS1 by Praja2 activates the TLR2/JNK/p38/NF-κB signaling cascade, driving M1 macrophage polarization and promoting M2-to-M1 phenotypic transition [64]. Provided by FigDraw
Paper: The Role of Protein Ubiquitination in the Onset and Progression of Sepsis. Meng-Yan Chen, et al. Cells. 2025 Jul;14(13). PMC12248740, F3
Pathway figure: Mechanistic model of MFHAS1 ubiquitylation-mediated regulation of the MAPK pathway during macrophage polarization
